Complex: CCT5-GNB5-PDCL complex
Species: Homo sapiens
Database: CORUM
Synonyms: PhLP1-Gbeta5-CCT complex; PDCL-GNB5-CCT complex
Functions: heterotrimeric G-protein complex assembly
Cell line: HEK 293T cells
Purification: affinity chromatography technology
Reference: PMID 19376773

Subunits (3):
- CCT5 (chaperonin containing TCP1 subunit 5): T-complex protein 1 subunit epsilon
- GNB5 (G protein subunit beta 5): Guanine nucleotide-binding protein subunit beta-5
- PDCL (phosducin like): Phosducin-like protein
